Structure of hRLX2, hypothetical pathway intermediates of RXFP1/2 and the benefits of hRLX2 therapy in radiation cystitis
Relaxin-2 therapy reverses radiation-induced fibrosis and restores bladder function in mice. Youko Ikeda, et al. Neurourol Urodyn. 2018 Nov;37(8):2441-2451. PMC6202145, F1

Structure of hRLX2, hypothetical pathway intermediates of RXFP1/2 and the benefits of hRLX2 therapy in radiation cystitis. A and B, The α-chain of hRLX2 can bind to RXFP1/2 receptors located on detrusor smooth muscle to increase cAMP levels and the expression of Cav1.2 (potentially via inhibition of RhoA activity) resulting in enhancement of force generation. hRLX2-mediated cAMP generation in the bladder vasculature may also increase Akt phosphorylation, platelet derived growth factor (PDGF), and vascular endothelial growth factor (VEGF) expression to promote angiogenesis. The β-chain of hRLX2 can interact with RXFP1 to selectively stimulate pERK1/2 pathways upregulating nNOS and cGMP levels. This leads to decreased collagen synthesis and tissue inhibitors of matrix metalloproteases (TIMP), and increased matrix metalloprotease (MMP) expression to reverse fibrosis in the ECM. C, One of the initial responses following radiation exposure is inflammation due to urothelial apoptosis and urine infiltration. Concurrently, there is damage to the vascular endothelium leading to ischemia. These processes cause increased collagen deposition, and decreased bladder compliance and force generation. Treatment with hRLX2 reverses fibrosis through inhibition of collagen synthesis and enhancement of its degradation by MMPs. It also enhances contractile function through increased Cav1.2 (ie, L-type Ca2+ channel) expression and improved tissue perfusion via NO• induced vasodilation. hRLX2 is also anti-inflammatory, inhibiting recurrent damage to the bladder wall

Candidate Homo sapiens genes, from OCR of the figure and alias matching: RXFP2, RXFP1, RHOA, TGFB1, TIMP4
Candidate Mus musculus genes, from OCR of the figure and alias matching: Rxfp2, Rxfp1, Rhoa, Timp4
